Q60709
Organism: Mus musculus

Receptors in cell-cell communication lists:
Plxna4 (Plexin-A4): listed by OmniPath ligrecextra; PMID 35922511